Relations of Homo sapiens ZSCAN32 in Comparative Toxicogenomics Database, through Pathway Commons
This database curates links between chemicals and genes. Its gene-to-gene pairs are inferred by rule, often only because both genes are linked to the same chemical, so the cited papers may not show a direct effect.

ZSCAN32 has its expression controlled by INS [PMID 28628672].
ZSCAN32 is affected by 3-isobutyl-1-methyl-7H-xanthine [PMID 28628672]; Aflatoxin B2 alpha [PMID 30157460]; CGP 52608 [PMID 28238834]; FR900359 [PMID 37730182]; aflatoxin B1 [PMID 30157460]; benzene [PMID 19162166]; benzo[e]pyrene [PMID 30157460]; bisphenol F [PMID 28628672]; dexamethasone [PMID 28628672]; indometacin [PMID 28628672]; iron dichloride [PMID 35984750]; methapyrilene [PMID 30157460]; ozone [PMID 35430440]; silicon dioxide [PMID 25351596]; temozolomide [PMID 31758290]; valproic acid [PMID 23179753, 29154799].
ZSCAN32 is in a complex with RORA.